Organism: Bos taurus
Type: enzyme
General function: Cell motility
Specific function: May play a role in intercellular signaling and in connecting cells with the extracellular matrix. May take part in the regulation of cell motility, growth and differentiation. Binds hyaluronic acid.

## Associated metabolites
Sucrose; Calcium; Hyaluronic acid; Hyaluronan

Protein: Versican core protein (gene VCAN, UniProt P81282, BMDBP02071)